MNXR154744: Transport of ArgSerSer, Extracellular

Reaction: PMF (MNXM01) [side 1] + Arginyl-Seryl-Serine (MNXM744634) [side 1] = PMF (MNXM01) [side 2] + Arginyl-Seryl-Serine (MNXM744634) [side 2]
Mass and charge balanced. Transport between compartments.

The same reaction in each source database:
- BiGG ARGSERSERt (Transport of ArgSerSer, Extracellular): H+ [cytosol] + Arginyl-Seryl-Serine [cytosol] = H+ [extracellular] + Arginyl-Seryl-Serine [extracellular]
- VMH ARGSERSERt: h [extracellular] + Arginyl-Seryl-Serine [extracellular] => h [cytosol] + Arginyl-Seryl-Serine [cytosol]
